Purine Nucleotide Salvage

ModelSEED biochemistry holds 35 reactions in this class.

Broader classes: Purine Nucleotide Biosynthesis; Nucleoside and Nucleotide Biosynthesis

Narrower classes: Adenine and Adenosine Salvage; Guanine and Guanosine Salvage

Pathways whose reactions all fall in this class (17):
- adenine and adenosine salvage I (2 reactions)
- adenine and adenosine salvage II (4 reactions)
- adenine and adenosine salvage III (4 reactions)
- adenine and adenosine salvage V (3 reactions)
- adenine and adenosine salvage VI (1 reactions)
- adenine salvage (3 reactions)
- adenosine deoxyribonucleotides de novo biosynthesis (3 reactions)
- adenosine ribonucleotides de novo biosynthesis (3 reactions)
- guanine and guanosine salvage (2 reactions)
- guanine and guanosine salvage II (4 reactions)
- guanine and guanosine salvage III (1 reactions)
- guanosine ribonucleotides de novo biosynthesis (4 reactions)
- purine deoxyribonucleosides salvage (8 reactions)
- superpathway of adenosine nucleotides de novo biosynthesis I (6 reactions)
- superpathway of guanine and guanosine salvage (3 reactions)
- superpathway of purine nucleotide salvage (18 reactions)
- xanthine and xanthosine salvage (2 reactions)